Polypeptide chain elongation in Variovorax paradoxus (strain S110)

Class: Protein biosynthesis

Member: Elongation factor P, gene efp (Vapar_1779), UniProt C5CUK1
  Location: Cytoplasm
  Function: Involved in peptide bond synthesis. Stimulates efficient translation and peptide-bond synthesis on native or reconstituted 70S ribosomes in vitro. Probably functions indirectly by altering the affinity of the ribosome for aminoacyl-tRNA, thus increasing their reactivity as acceptors for peptidyl transferase.
  Evidence for the pathway: by sequence model
